Automatic matches of the figure's words to Homo sapiens gene names (unchecked): PUM3, RASA1, RGS6, PAEP, PREP, PTPN22

Caption: Significant metabolites colour-coded according to the pathway classification. Scheme of the glycolysis (GLY), pentose phosphate pathway (PPP), tricarboxylic acid (TCA) cycle, fatty acids oxidation (FAO), and glutaminolysis in the cell. All abbreviations are in .
Paper: Metabolic Reprogramming in Kidney Diseases: Evidence and Therapeutic Opportunities. Yin Li, et al. Int J Nephrol. 2021;2021:5497346. PMC8560294, F1
Pathway figure: Metabolic Reprogramming in Kidney Diseases: Evidence and Therapeutic Opportunities
